Hypotaurine (cpd00406) in ModelSEED biochemistry

formula C2H7NO2S, charge 0, mass 109.0; SMILES [NH3+]CCS(=O)[O-]; InChIKey VVIUBCNYACGLLV-UHFFFAOYSA-N

Synonyms: 2-Aminoethanesulfinic acid; 2-ammonioethanesulfinate; 2-azaniumylethane-1-sulfinate; 2-azaniumylethanesulfinate; 2-mmonioethane-1-sulfinate; Ethanesulfinic acid, 2-amino-

KEGG C00519; MetaCyc HYPOTAURINE; ChEBI 57853; BiGG hyptaur

Formed in:
- NADH + H+ + Taurine => H2O + NAD + Hypotaurine (rxn01230, EC 1.8.1.3)
- H+ + 3-Sulfinoalanine => CO2 + Hypotaurine (rxn01784, EC 4.1.1.15, 4.1.1.29)
- O2 + Cysteamine => H+ + Hypotaurine (rxn01785, EC 1.13.11.19)
- H+ [outside] + Hypotaurine [outside] <=> H+ [inside] + Hypotaurine [inside] (rxn12560)
- Hypotaurine [outside] <=> Hypotaurine [inside] (rxn47431)
- NADPH + H+ + Taurine => H2O + NADP + Hypotaurine (rxn56792)
Consumed in:
- Pyruvate + Hypotaurine <=> L-Alanine + 2-sulfinoacetaldehyde (rxn42436, EC 2.6.1.77)
- NADPH + O2 + H+ + Hypotaurine => H2O + NADP + Taurine (rxn57045)